Enzyme: N1-acetylpolyamine oxidase
EC 1.5.3.13
Class: Oxidoreductases > Acting on the CH-NH group of donors > With oxygen as acceptor
Systematic name: N1-acetylpolyamine:oxygen oxidoreductase (3-acetamidopropanal-forming)
Also called: hPAO-1; PAO (ambiguous); mPAO; hPAO; polyamine oxidase (ambiguous)

## Reaction
  (1) N1-acetylspermidine + O2 + H2O = putrescine + 3-acetamidopropanal + H2O2
  (2) N1-acetylspermine + O2 + H2O = spermidine + 3-acetamidopropanal + H2O2

## Reactions in KEGG
  N1-Acetylspermidine + Oxygen + H2O <=> Putrescine + 3-Acetamidopropanal + Hydrogen peroxide (R09074)
  N1-Acetylspermine + Oxygen + H2O <=> Spermidine + 3-Acetamidopropanal + Hydrogen peroxide (R03899)

## Substrates
  N1-acetylspermidine; O2; H2O; N1-acetylspermine

## Products
  putrescine; 3-acetamidopropanal; H2O2; spermidine

## Comment
  The enzyme also catalyses the reaction: N1,N12-diacetylspermine + O2 + H2O = N1-acetylspermidine + 3-acetamamidopropanal + H2O2 [1]. No or very weak activity with spermine, or spermidine in absence of aldehydes. In presence of aldehydes the enzyme catalyses the reactions: 1. spermine + O2 + H2O = spermidine + 3-aminopropanal + H2O2, and with weak efficiency 2. spermidine + O2 + H2O = putrescine + 3-aminopropanal + H2O2 [2]. A flavoprotein (FAD). This enzyme, encoded by the PAOX gene, is found in mammalian peroxisomes and oxidizes N1-acetylated polyamines at the exo (three-carbon) side of the secondary amine, forming 3-acetamamidopropanal. Since the products of the reactions are deacetylated polyamines, this process is known as polyamine back-conversion. Differs in specificity from EC 1.5.3.14 [polyamine oxidase (propane-1,3-diamine-forming)], EC 1.5.3.15 [N8-acetylspermidine oxidase (propane-1,3-diamine-forming)], EC 1.5.3.16 (spermine oxidase) and EC 1.5.3.17 (non-specific polyamine oxidase).

## Orthologs
  N1-acetylpolyamine oxidase (PAOX, K00308): human PAOX

## History
  EC 1.5.3.13 created 2009

## References
  Vujcic S et al. Genomic identification and biochemical characterization of the mammalian polyamine oxidase involved in polyamine back-conversion. Biochem J 370:19-28 (2003) PMID:12477380
  Jarvinen A et al. Metabolic stability of alpha-methylated polyamine derivatives and their use as substitutes for the natural polyamines. J Biol Chem 280:6595-601 (2005) PMID:15611107
  Wang Y et al. Properties of recombinant human N1-acetylpolyamine oxidase (hPAO): potential role in determining drug sensitivity. Cancer Chemother Pharmacol 56:83-90 (2005) PMID:15791459
  Wu T et al. Cloning, sequencing, and heterologous expression of the murine peroxisomal flavoprotein, N1-acetylated polyamine oxidase. J Biol Chem 278:20514-25 (2003) PMID:12660232
